succinylacetone
Mus musculus, Comparative Toxicogenomics Database, MeSH C020804

Succinylacetone results in increased expression of mRNA:
- Alas1, Cyp2a5, Hmox1, Ppargc1a (PMID 22859313)

Interactions in context:
- NFE2L2 gene mutant form inhibits the reaction [succinylacetone results in increased expression of ALAS1 mRNA] (PMID 22859313)
- NFE2L2 gene mutant form affects the reaction [succinylacetone results in increased expression of CYP2A5 mRNA] (PMID 22859313)
